Organism: Mycolicibacterium vanbaalenii (strain DSM 7251 / JCM 13017 / BCRC 16820 / KCTC 9966 / NRRL B-24157 / PYR-1) (Mycobacterium vanbaalenii)

Sub-pathway: pyridoxal 5'-phosphate from pyridoxamine 5'-phosphate
Step 1 of 1: Pyridoxine/pyridoxamine 5'-phosphate oxidase, gene pdxH (Mvan_5024), UniProt A1TF46, EC 1.4.3.5
  pyridoxamine 5'-phosphate + O2 + H2O = pyridoxal 5'-phosphate + H2O2 + NH4(+) [RHEA:15817]
  pyridoxine 5'-phosphate + O2 = pyridoxal 5'-phosphate + H2O2 [RHEA:15149]
  Cofactors: FMN
  Function: Catalyzes the oxidation of either pyridoxine 5'-phosphate (PNP) or pyridoxamine 5'-phosphate (PMP) into pyridoxal 5'-phosphate (PLP).
  Evidence for the pathway: by sequence model

Sub-pathway: pyridoxal 5'-phosphate from pyridoxine 5'-phosphate
Step 1 of 1: Pyridoxine/pyridoxamine 5'-phosphate oxidase, gene pdxH (Mvan_5024), UniProt A1TF46, EC 1.4.3.5
  pyridoxamine 5'-phosphate + O2 + H2O = pyridoxal 5'-phosphate + H2O2 + NH4(+) [RHEA:15817]
  pyridoxine 5'-phosphate + O2 = pyridoxal 5'-phosphate + H2O2 [RHEA:15149]
  Cofactors: FMN
  Function: Catalyzes the oxidation of either pyridoxine 5'-phosphate (PNP) or pyridoxamine 5'-phosphate (PMP) into pyridoxal 5'-phosphate (PLP).
  Evidence for the pathway: by sequence model

Pathway: pyridoxal 5'-phosphate salvage (cofactor metabolism) in Mycolicibacterium vanbaalenii (strain DSM 7251 / JCM 13017 / BCRC 16820 / KCTC 9966 / NRRL B-24157 / PYR-1) (Mycobacterium vanbaalenii).
